Organism: Saccharomyces cerevisiae S288C
Source: Gene Ontology annotations (SGD)

Repressed targets (1):
- SRS2 (S000003628), DNA helicase SRS2: target of enzyme inhibitor activity, direct assay, PMID 25765656

Protein: MUS81
Regulator gene: S000002794, Mus81p
